# homogentisate solanesyltransferase
EC 2.5.1.117
Class: Transferases > Transferring alkyl or aryl groups, other than methyl groups > Transferring alkyl or aryl groups, other than methyl groups (only sub-subclass identified to date)
Systematic name: all-trans-nonaprenyl-diphosphate:homogentisate nonaprenyltransferase
Also called: HST; PDS2 (gene name)

[Reaction]
all-trans-nonaprenyl diphosphate + homogentisate = diphosphate + 2-methyl-6-all-trans-nonaprenylbenzene-1,4-diol + CO2

[Reactions in KEGG]
Homogentisate + all-trans-Nonaprenyl diphosphate <=> 2-Methyl-6-solanyl-1,4-benzoquinol + Diphosphate + CO2 (R08782)

[Substrates]
all-trans-nonaprenyl diphosphate; homogentisate

[Products]
diphosphate; 2-methyl-6-all-trans-nonaprenylbenzene-1,4-diol; CO2

[Pathways]
Ubiquinone and other terpenoid-quinone biosynthesis (map00130)
Metabolic pathways (map01100)
Biosynthesis of secondary metabolites (map01110)

[Comment]
Requires Mg2+ for activity. Part of the biosynthesis pathway of plastoquinol-9. The enzymes purified from the plant Arabidopsis thaliana and the alga Chlamydomonas reinhardtii are also active in vitro with unsaturated C10 to C20 prenyl diphosphates, producing main products that are not decarboxylated [2].

[Orthologs]
homogentisate solanesyltransferase (HST, K12501): Arabidopsis HST

[History]
EC 2.5.1.117 created 2014

[References]
Sadre R et al. Characterization of homogentisate prenyltransferases involved in plastoquinone-9 and tocochromanol biosynthesis. FEBS Lett 580:5357-62 (2006) PMID:16989822
Sadre R et al. Catalytic reactions of the homogentisate prenyl transferase involved in plastoquinone-9 biosynthesis. J Biol Chem 285:18191-8 (2010) PMID:20400515
